Apoptotic cell death leads to Increase in inflammation
Key event relationship 2198, AOP-Wiki
Upstream event: Apoptotic cell death
Downstream event: Increase in inflammation

Part of:
- Immune mediated hepatitis (AOP 362)